# Transferred to 1.14.14.86
EC 1.14.13.78
Class: Oxidoreductases > Acting on paired donors, with incorporation or reduction of molecular oxygen > With NADH or NADPH as one donor, and incorporation of one atom of oxygen into the other donor

Reactions in KEGG:
  ent-Kaurene + 3 [Reduced NADPH---hemoprotein reductase] + 3 Oxygen <=> Kaur-16-en-18-oic acid + 3 [Oxidized NADPH---hemoprotein reductase] + 4 H2O (R10066)

Comment:
  Transferred entry: ent-kaurene oxidase. Now EC 1.14.14.86, ent-kaurene monooxygenase

History:
  EC 1.14.13.78 created 2002, deleted 2018
